MCD4 (SGD:S000001648)
Organism: Saccharomyces cerevisiae S288C
Type: Gene Ontology causal activity model

Annotated activities:
- MCD4 has mannose-ethanolamine phosphotransferase activity [mutant phenotype: PMID 16704983]
- MCD4 acts in ATP transport [direct assay: PMID 12807869]
- MCD4 acts in GPI anchor biosynthetic process [direct assay: PMID 12023081]
Other statements:
- MCD4 (located in endoplasmic reticulum) [high throughput direct assay: PMID 26928762]
- MCD4 (located in fungal-type cell wall) [direct assay: PMID 12023081]
- MCD4 (located in fungal-type vacuole) [direct assay: PMID 10514566]